Propanoate degradation in Rickettsia typhi (strain ATCC VR-144 / Wilmington)

Class: Organic acid metabolism

Member: Aconitate hydratase A, gene acnA (RT0786), UniProt Q68VV0, EC 4.2.1.3, 4.2.1.99
  citrate = D-threo-isocitrate [RHEA:10336]
  (2S,3R)-3-hydroxybutane-1,2,3-tricarboxylate = 2-methyl-cis-aconitate + H2O [RHEA:17941]
  Cofactors: [4Fe-4S] cluster
  Evidence for the pathway: by similarity
